An enzyme

Name of this enzyme: Transferred to 7.1.1.4
EC 1.10.3.13
Class: Oxidoreductases > Acting on diphenols and related substances as donors > With oxygen as acceptor

Comment:
  Transferred entry: caldariellaquinol oxidase (H+-transporting). Now EC 7.1.1.4, caldariellaquinol oxidase (H+-transporting)

History:
  EC 1.10.3.13 created 2013, deleted 2018
